Curated chemical-gene interactions, Comparative Toxicogenomics Database (part 4 of 4)
Organism: Homo sapiens

- Arsenic Trioxide promotes the reaction [the compound results in decreased expression of SIRT1 mRNA] (PMID 30316766)
- [sotorasib co-treated with trametinib co-treated with the compound] results in increased expression of SLC10A5 mRNA (PMID 36139627)
- [sotorasib co-treated with trametinib co-treated with the compound] results in decreased expression of SLC17A7 mRNA (PMID 36139627)
- [sotorasib co-treated with trametinib co-treated with the compound] results in decreased expression of SLC2A3 mRNA (PMID 36139627)
- [sotorasib co-treated with trametinib co-treated with the compound] results in increased expression of SLC47A2 mRNA (PMID 36139627)
- [sotorasib co-treated with trametinib co-treated with the compound] results in increased expression of SLC4A11 mRNA (PMID 36139627)
- [sotorasib co-treated with trametinib co-treated with the compound] results in decreased expression of SLC4A7 mRNA (PMID 36139627)
- [sotorasib co-treated with trametinib co-treated with the compound] results in decreased expression of SLC5A1 mRNA (PMID 36139627)
- [sotorasib co-treated with trametinib co-treated with the compound] results in increased expression of SLC6A9 mRNA (PMID 36139627)
- [sotorasib co-treated with trametinib co-treated with the compound] results in decreased expression of SLC7A11-AS1 mRNA (PMID 36139627)
- [sotorasib co-treated with trametinib co-treated with the compound] results in decreased expression of SLC9A3 mRNA (PMID 36139627)
- [sotorasib co-treated with trametinib co-treated with the compound] results in increased expression of SLITRK3 mRNA (PMID 36139627)
- [sotorasib co-treated with trametinib co-treated with the compound] results in increased expression of SMASR mRNA (PMID 36139627)
- [sotorasib co-treated with trametinib co-treated with the compound] results in decreased expression of SMG1P6 mRNA (PMID 36139627)
- [sotorasib co-treated with trametinib co-treated with the compound] results in decreased expression of SMIM5 mRNA (PMID 36139627)
- [sotorasib co-treated with trametinib co-treated with the compound] results in increased expression of SMOC2 mRNA (PMID 36139627)
- [sotorasib co-treated with trametinib co-treated with the compound] results in increased expression of SMPD3 mRNA (PMID 36139627)
- [sotorasib co-treated with trametinib co-treated with the compound] results in increased expression of SNAI2 mRNA (PMID 36139627)
- [sotorasib co-treated with trametinib co-treated with the compound] results in decreased expression of SNAI3 mRNA (PMID 36139627)
- [sotorasib co-treated with trametinib co-treated with the compound] results in decreased expression of SNAP25-AS1 mRNA (PMID 36139627)
- [sotorasib co-treated with trametinib co-treated with the compound] results in decreased expression of SOCS2 mRNA (PMID 36139627)
- [sotorasib co-treated with trametinib co-treated with the compound] results in decreased expression of SOX9-AS1 mRNA (PMID 36139627)
- [sotorasib co-treated with trametinib co-treated with the compound] results in increased expression of SPATA18 mRNA (PMID 36139627)
- [sotorasib co-treated with trametinib co-treated with the compound] results in decreased expression of SPATS2L mRNA (PMID 36139627)
- [sotorasib co-treated with trametinib co-treated with the compound] results in decreased expression of SPNS3 mRNA (PMID 36139627)
- [sotorasib co-treated with trametinib co-treated with the compound] results in decreased expression of SPOCD1 mRNA (PMID 36139627)
- [sotorasib co-treated with trametinib co-treated with the compound] results in decreased expression of SPON1 mRNA (PMID 36139627)
- [sotorasib co-treated with trametinib co-treated with the compound] results in increased expression of SPSB1 mRNA (PMID 36139627)
- [sotorasib co-treated with trametinib co-treated with the compound] results in decreased expression of SPTB mRNA (PMID 36139627)
- [sotorasib co-treated with trametinib co-treated with the compound] results in decreased expression of SPTBN4 mRNA (PMID 36139627)
- [sotorasib co-treated with trametinib co-treated with the compound] results in decreased expression of SRXN1 mRNA (PMID 36139627)
- [sotorasib co-treated with trametinib co-treated with the compound] results in decreased expression of ST3GAL1 mRNA (PMID 36139627)
- [sotorasib co-treated with trametinib co-treated with the compound] results in decreased expression of STAMBPL1 mRNA (PMID 36139627)
- [sotorasib co-treated with trametinib co-treated with the compound] results in increased expression of STAM-DT mRNA (PMID 36139627)
- [sotorasib co-treated with trametinib co-treated with the compound] results in decreased expression of STC1 mRNA (PMID 36139627)
- [sotorasib co-treated with trametinib co-treated with the compound] results in decreased expression of STK17A mRNA (PMID 36139627)
- [sotorasib co-treated with trametinib co-treated with the compound] results in decreased expression of STN1 mRNA (PMID 36139627)
- [sotorasib co-treated with trametinib co-treated with the compound] results in decreased expression of STOM mRNA (PMID 36139627)
- [sotorasib co-treated with trametinib co-treated with the compound] results in increased expression of SULF2 mRNA (PMID 36139627)
- [sotorasib co-treated with trametinib co-treated with the compound] results in decreased expression of SULT2B1 mRNA (PMID 36139627)
- [sotorasib co-treated with trametinib co-treated with the compound] results in decreased expression of SYCP2 mRNA (PMID 36139627)
- [sotorasib co-treated with trametinib co-treated with the compound] results in increased expression of SYNC mRNA (PMID 36139627)
- [sotorasib co-treated with trametinib co-treated with the compound] results in decreased expression of SYNE3 mRNA (PMID 36139627)
- [sotorasib co-treated with trametinib co-treated with the compound] results in decreased expression of SYT12 mRNA (PMID 36139627)
- [sotorasib co-treated with trametinib co-treated with the compound] results in decreased expression of SYT5 mRNA (PMID 36139627)
- [sotorasib co-treated with trametinib co-treated with the compound] results in decreased expression of SYTL2 mRNA (PMID 36139627)
- [sotorasib co-treated with trametinib co-treated with the compound] results in increased expression of TAC3 mRNA (PMID 36139627)
- [sotorasib co-treated with trametinib co-treated with the compound] results in increased expression of TAFA2 mRNA (PMID 36139627)
- [sotorasib co-treated with trametinib co-treated with the compound] results in increased expression of TAPBPL mRNA (PMID 36139627)
- [sotorasib co-treated with trametinib co-treated with the compound] results in increased expression of TAPT1-AS1 mRNA (PMID 36139627)
- [sotorasib co-treated with trametinib co-treated with the compound] results in decreased expression of TBX4 mRNA (PMID 36139627)
- [sotorasib co-treated with trametinib co-treated with the compound] results in decreased expression of TCAF2 mRNA (PMID 36139627)
- [sotorasib co-treated with trametinib co-treated with the compound] results in increased expression of TCHH mRNA (PMID 36139627)
- [sotorasib co-treated with trametinib co-treated with the compound] results in decreased expression of TCN1 mRNA (PMID 36139627)
- [the compound co-treated with Arsenic Trioxide] results in decreased expression of TERT mRNA (PMID 31539632)
- the compound promotes the reaction [Arsenic Trioxide results in decreased expression of TERT mRNA] (PMID 30316766)
- [sotorasib co-treated with trametinib co-treated with the compound] results in increased expression of TEX9 mRNA (PMID 36139627)
- [sotorasib co-treated with trametinib co-treated with the compound] results in decreased expression of TFPI2 mRNA (PMID 36139627)
- [sotorasib co-treated with trametinib co-treated with the compound] results in decreased expression of TFR2 mRNA (PMID 36139627)
- [sotorasib co-treated with trametinib co-treated with the compound] results in decreased expression of TJP3 mRNA (PMID 36139627)
- [sotorasib co-treated with trametinib co-treated with the compound] results in increased expression of TLCD1 mRNA (PMID 36139627)
- [sotorasib co-treated with trametinib co-treated with the compound] results in decreased expression of TLE6 mRNA (PMID 36139627)
- [sotorasib co-treated with trametinib co-treated with the compound] results in decreased expression of TLR1 mRNA (PMID 36139627)
- [sotorasib co-treated with trametinib co-treated with the compound] results in increased expression of TLR3 mRNA (PMID 36139627)
- [sotorasib co-treated with trametinib co-treated with the compound] results in decreased expression of TLR6 mRNA (PMID 36139627)
- [sotorasib co-treated with trametinib co-treated with the compound] results in decreased expression of TM4SF19 mRNA (PMID 36139627)
- [sotorasib co-treated with trametinib co-treated with the compound] results in decreased expression of TMC8 mRNA (PMID 36139627)
- [sotorasib co-treated with trametinib co-treated with the compound] results in increased expression of TMEM117 mRNA (PMID 36139627)
- [sotorasib co-treated with trametinib co-treated with the compound] results in decreased expression of TMEM144 mRNA (PMID 36139627)
- [sotorasib co-treated with trametinib co-treated with the compound] results in decreased expression of TMEM156 mRNA (PMID 36139627)
- [sotorasib co-treated with trametinib co-treated with the compound] results in decreased expression of TMEM158 mRNA (PMID 36139627)
- [sotorasib co-treated with trametinib co-treated with the compound] results in decreased expression of TMEM236 mRNA (PMID 36139627)
- [sotorasib co-treated with trametinib co-treated with the compound] results in decreased expression of TMEM25 mRNA (PMID 36139627)
- [sotorasib co-treated with trametinib co-treated with the compound] results in increased expression of TMEM255B mRNA (PMID 36139627)
- [sotorasib co-treated with trametinib co-treated with the compound] results in decreased expression of TMEM269 mRNA (PMID 36139627)
- [sotorasib co-treated with trametinib co-treated with the compound] results in increased expression of TMEM270 mRNA (PMID 36139627)
- [sotorasib co-treated with trametinib co-treated with the compound] results in decreased expression of TMEM45A mRNA (PMID 36139627)
- [sotorasib co-treated with trametinib co-treated with the compound] results in decreased expression of TMEM92 mRNA (PMID 36139627)
- [sotorasib co-treated with trametinib co-treated with the compound] results in increased expression of TMPOP2 mRNA (PMID 36139627)
- [sotorasib co-treated with trametinib co-treated with the compound] results in decreased expression of TNFRSF10D mRNA (PMID 36139627)
- [sotorasib co-treated with trametinib co-treated with the compound] results in increased expression of TNFSF15 mRNA (PMID 36139627)
- [sotorasib co-treated with trametinib co-treated with the compound] results in decreased expression of TNXB mRNA (PMID 36139627)
- [Metformin co-treated with the compound] results in increased expression of TP53 mRNA (PMID 38479708)
- [Metformin co-treated with the compound] results in increased expression of TP53 protein (PMID 38479708)
- [sotorasib co-treated with trametinib co-treated with the compound] results in increased expression of TP53I3 mRNA (PMID 36139627)
- [sotorasib co-treated with trametinib co-treated with the compound] results in increased expression of TPH1 mRNA (PMID 36139627)
- [sotorasib co-treated with trametinib co-treated with the compound] results in decreased expression of TPSP2 mRNA (PMID 36139627)
- [sotorasib co-treated with trametinib co-treated with the compound] results in increased expression of TRANK1 mRNA (PMID 36139627)
- [sotorasib co-treated with trametinib co-treated with the compound] results in decreased expression of TRIB1 mRNA (PMID 36139627)
- [sotorasib co-treated with trametinib co-treated with the compound] results in decreased expression of TRIB2 mRNA (PMID 36139627)
- [sotorasib co-treated with trametinib co-treated with the compound] results in increased expression of TRIM22 mRNA (PMID 36139627)
- [sotorasib co-treated with trametinib co-treated with the compound] results in increased expression of TRIM29 mRNA (PMID 36139627)
- [sotorasib co-treated with trametinib co-treated with the compound] results in decreased expression of TRIM63 mRNA (PMID 36139627)
- [sotorasib co-treated with trametinib co-treated with the compound] results in decreased expression of TRIM9 mRNA (PMID 36139627)
- [sotorasib co-treated with trametinib co-treated with the compound] results in increased expression of TRMT9B mRNA (PMID 36139627)
- [sotorasib co-treated with trametinib co-treated with the compound] results in decreased expression of TRPV2 mRNA (PMID 36139627)
- [sotorasib co-treated with trametinib co-treated with the compound] results in decreased expression of TSC22D3 mRNA (PMID 36139627)
- [sotorasib co-treated with trametinib co-treated with the compound] results in increased expression of TSNAXIP1 mRNA (PMID 36139627)
- [sotorasib co-treated with trametinib co-treated with the compound] results in decreased expression of TTC39A mRNA (PMID 36139627)
- [sotorasib co-treated with trametinib co-treated with the compound] results in increased expression of TTPA mRNA (PMID 36139627)
- [sotorasib co-treated with trametinib co-treated with the compound] results in increased expression of TUBA1A mRNA (PMID 36139627)
- [sotorasib co-treated with trametinib co-treated with the compound] results in decreased expression of TXK mRNA (PMID 36139627)
- [sotorasib co-treated with trametinib co-treated with the compound] results in decreased expression of UAP1L1 mRNA (PMID 36139627)
- [sotorasib co-treated with trametinib co-treated with the compound] results in increased expression of UBA7 mRNA (PMID 36139627)
- [sotorasib co-treated with trametinib co-treated with the compound] results in increased expression of UFSP1 mRNA (PMID 36139627)
- [sotorasib co-treated with trametinib co-treated with the compound] results in decreased expression of UHRF2 mRNA (PMID 36139627)
- [sotorasib co-treated with trametinib co-treated with the compound] results in decreased expression of UPK1A mRNA (PMID 36139627)
- [sotorasib co-treated with trametinib co-treated with the compound] results in decreased expression of UPK1A-AS1 mRNA (PMID 36139627)
- [sotorasib co-treated with trametinib co-treated with the compound] results in increased expression of UPK3B mRNA (PMID 36139627)
- [sotorasib co-treated with trametinib co-treated with the compound] results in decreased expression of USH1G mRNA (PMID 36139627)
- [sotorasib co-treated with trametinib co-treated with the compound] results in increased expression of USP3-AS1 mRNA (PMID 36139627)
- [sotorasib co-treated with trametinib co-treated with the compound] results in increased expression of USP46-DT mRNA (PMID 36139627)
- [sotorasib co-treated with trametinib co-treated with the compound] results in decreased expression of VDR mRNA (PMID 36139627)
- [sotorasib co-treated with trametinib co-treated with the compound] results in decreased expression of VEPH1 mRNA (PMID 36139627)
- [sotorasib co-treated with trametinib co-treated with the compound] results in decreased expression of VGF mRNA (PMID 36139627)
- [Metformin co-treated with the compound] results in decreased expression of VIM protein (PMID 38479708)
- [sotorasib co-treated with trametinib co-treated with the compound] results in increased expression of VN1R51P mRNA (PMID 36139627)
- [sotorasib co-treated with trametinib co-treated with the compound] results in increased expression of VTN mRNA (PMID 36139627)
- [sotorasib co-treated with trametinib co-treated with the compound] results in decreased expression of VTRNA1-3 mRNA (PMID 36139627)
- [sotorasib co-treated with trametinib co-treated with the compound] results in decreased expression of WASF3 mRNA (PMID 36139627)
- [sotorasib co-treated with trametinib co-treated with the compound] results in decreased expression of WFDC10B mRNA (PMID 36139627)
- [sotorasib co-treated with trametinib co-treated with the compound] results in increased expression of WFDC21P mRNA (PMID 36139627)
- [sotorasib co-treated with trametinib co-treated with the compound] results in decreased expression of WNT10B mRNA (PMID 36139627)
- [sotorasib co-treated with trametinib co-treated with the compound] results in decreased expression of WNT11 mRNA (PMID 36139627)
- [sotorasib co-treated with trametinib co-treated with the compound] results in decreased expression of WNT2B mRNA (PMID 36139627)
- [sotorasib co-treated with trametinib co-treated with the compound] results in increased expression of WNT4 mRNA (PMID 36139627)
- [sotorasib co-treated with trametinib co-treated with the compound] results in increased expression of WNT7B mRNA (PMID 36139627)
- [sotorasib co-treated with trametinib co-treated with the compound] results in decreased expression of WNT8B mRNA (PMID 36139627)
- [sotorasib co-treated with trametinib co-treated with the compound] results in increased expression of XAF1 mRNA (PMID 36139627)
- the compound promotes the reaction [Arsenic Trioxide results in decreased expression of XIAP mRNA] (PMID 30316766)
- [sotorasib co-treated with trametinib co-treated with the compound] results in increased expression of ZACN mRNA (PMID 36139627)
- [sotorasib co-treated with trametinib co-treated with the compound] results in increased expression of ZBED3-AS1 mRNA (PMID 36139627)
- [sotorasib co-treated with trametinib co-treated with the compound] results in decreased expression of ZC3H6 mRNA (PMID 36139627)
- [sotorasib co-treated with trametinib co-treated with the compound] results in increased expression of ZDHHC8BP mRNA (PMID 36139627)
- [sotorasib co-treated with trametinib co-treated with the compound] results in decreased expression of ZNF165 mRNA (PMID 36139627)
- [sotorasib co-treated with trametinib co-treated with the compound] results in increased expression of ZNF236-DT mRNA (PMID 36139627)
- [sotorasib co-treated with trametinib co-treated with the compound] results in decreased expression of ZNF491 mRNA (PMID 36139627)
- [sotorasib co-treated with trametinib co-treated with the compound] results in decreased expression of ZNF556 mRNA (PMID 36139627)
- [sotorasib co-treated with trametinib co-treated with the compound] results in increased expression of ZNF596 mRNA (PMID 36139627)
- [sotorasib co-treated with trametinib co-treated with the compound] results in decreased expression of ZNF608 mRNA (PMID 36139627)
- [sotorasib co-treated with trametinib co-treated with the compound] results in decreased expression of ZNF876P mRNA (PMID 36139627)
- [sotorasib co-treated with trametinib co-treated with the compound] results in decreased expression of ZNF93 mRNA (PMID 36139627)
- [sotorasib co-treated with trametinib co-treated with the compound] results in increased expression of ZSCAN31 mRNA (PMID 36139627)
- [sotorasib co-treated with trametinib co-treated with the compound] results in increased expression of ZWINT mRNA (PMID 36139627)

Effects on cell and tissue processes:
- Arsenic Trioxide promotes the reaction [the compound results in increased apoptotic process], in MCF-7 Cells (PMID 31539632)
- the compound affects the reaction [Chloroquine results in increased apoptotic process], in Brain, Cell Line, Tumor (PMID 23151917)
- the compound promotes the reaction [Arsenic Trioxide results in increased apoptotic process], in Bone Marrow, Cell Line, Tumor (PMID 30316766)
- the compound promotes the reaction [Arsenic Trioxide results in increased apoptotic process], in MCF-7 Cells (PMID 31539632)
- the compound results in increased apoptotic process, in Bone Marrow, Cell Line, Tumor (PMID 30316766)
- the compound results in increased apoptotic process, in MCF-7 Cells (PMID 31539632)
- the compound promotes the reaction [Arsenic Trioxide results in decreased cell growth], in Bone Marrow, Cell Line, Tumor (PMID 30316766)
- the compound promotes the reaction [Arsenic Trioxide results in decreased cell growth], in HL-60 Cells (PMID 30316766)
- the compound results in decreased cell growth, in Bone Marrow, Cell Line, Tumor (PMID 30316766)
- the compound results in decreased cell growth, in Blood, Cell Line, Tumor (PMID 30316766)
- the compound results in decreased cell growth, in HL-60 Cells (PMID 30316766)
- the compound promotes the reaction [Arsenic Trioxide results in decreased cell population proliferation], in Bone Marrow, Cell Line, Tumor (PMID 30316766)
- the compound results in decreased cell population proliferation, in Bone Marrow, Cell Line, Tumor (PMID 30316766)
- [the compound results in decreased activity of AKR1C3 protein] which results in decreased cellular detoxification, in HCT116 Cells (PMID 30703376)
- the compound results in decreased cellular detoxification, in HCT116 Cells (PMID 30703376)
- [Arsenic Trioxide co-treated with the compound] results in decreased cellular metabolic process, in Breast, Cell Line, Tumor (PMID 31539632)
- KRAS protein affects the reaction [mirdametinib promotes the reaction [the compound results in decreased cellular metabolic process]], in HCT116 Cells (PMID 24576621)
- KRAS protein affects the reaction [mirdametinib promotes the reaction [the compound results in decreased cellular metabolic process]], in Colon, Cell Line, Tumor (PMID 24576621)
- KRAS protein affects the reaction [the compound promotes the reaction [mirdametinib results in decreased cellular metabolic process]], in HCT116 Cells (PMID 24576621)
- KRAS protein affects the reaction [the compound promotes the reaction [mirdametinib results in decreased cellular metabolic process]], in Colon, Cell Line, Tumor (PMID 24576621)
- KRAS protein affects the reaction [the compound results in decreased cellular metabolic process], in Colon, Cell Line, Tumor (PMID 24576621)
- KRAS protein affects the reaction [the compound results in decreased cellular metabolic process], in HCT116 Cells (PMID 24576621)
- mirdametinib promotes the reaction [the compound results in decreased cellular metabolic process], in HCT116 Cells (PMID 24576621)
- mirdametinib promotes the reaction [the compound results in decreased cellular metabolic process], in Colon, Cell Line, Tumor (PMID 24576621)
- [the compound co-treated with Sorafenib] results in decreased cellular metabolic process, in Pancreas, Cell Line, Tumor (PMID 36139627)
- [the compound co-treated with trametinib] results in decreased cellular metabolic process, in Pancreas, Cell Line, Tumor (PMID 36139627)
- the compound promotes the reaction [Arsenic Trioxide results in decreased cellular metabolic process], in MCF-7 Cells (PMID 31539632)
- the compound promotes the reaction [mirdametinib results in decreased cellular metabolic process], in HCT116 Cells (PMID 24576621)
- the compound promotes the reaction [mirdametinib results in decreased cellular metabolic process], in Colon, Cell Line, Tumor (PMID 24576621)
- the compound results in decreased cellular metabolic process, in Colon, Cell Line, Tumor (PMID 24576621)
- the compound results in decreased cellular metabolic process, in HCT116 Cells (PMID 24576621)
- the compound results in decreased cellular metabolic process, in MCF-7 Cells (PMID 31539632)
- the compound results in decreased cellular metabolic process, in Breast, Cell Line, Tumor (PMID 31539632)
- the compound results in decreased cellular metabolic process, in Pancreas, Cell Line, Tumor (PMID 36139627)
- [sotorasib co-treated with trametinib co-treated with the compound] results in decreased cellular metabolic process, in Pancreas, Cell Line, Tumor (PMID 36139627)
- [the compound co-treated with Arsenic Trioxide] results in decreased DNA biosynthetic process, in MCF-7 Cells (PMID 31539632)
- [the compound co-treated with Arsenic Trioxide] affects mitotic cell cycle, in MCF-7 Cells (PMID 31539632)
- [[the compound co-treated with Arsenic Trioxide] affects mitotic cell cycle] which results in increased mitotic G1 phase, in MCF-7 Cells (PMID 31539632)
- KRAS protein affects the reaction [[[mirdametinib co-treated with the compound] results in increased negative regulation of mitotic cell cycle] which results in increased mitotic G1 phase], in HCT116 Cells (PMID 24576621)
- KRAS protein affects the reaction [[[mirdametinib co-treated with the compound] results in increased negative regulation of mitotic cell cycle] which results in increased mitotic G1 phase], in Colon, Cell Line, Tumor (PMID 24576621)
- [the compound results in increased negative regulation of mitotic cell cycle] which results in increased mitotic G1 phase, in HCT116 Cells (PMID 24576621)
- [the compound results in increased negative regulation of mitotic cell cycle] which results in increased mitotic G1 phase, in Colon, Cell Line, Tumor (PMID 24576621)
- [Metformin co-treated with the compound] results in increased negative regulation of cell cycle, in A549 Cells, Lung, Cell Line, Tumor (PMID 38479708)
- [Metformin co-treated with the compound] results in increased negative regulation of cell migration, in A549 Cells, Lung, Cell Line, Tumor (PMID 38479708)
- KRAS protein affects the susceptibility to [[mirdametinib co-treated with the compound] results in increased negative regulation of mitotic cell cycle], in HCT116 Cells (PMID 24576621)
- KRAS protein affects the susceptibility to [[mirdametinib co-treated with the compound] results in increased negative regulation of mitotic cell cycle], in Colon, Cell Line, Tumor (PMID 24576621)
- the compound promotes the reaction [Arsenic Trioxide results in increased negative regulation of mitotic cell cycle], in Bone Marrow, Cell Line, Tumor (PMID 30316766)
- the compound results in increased negative regulation of mitotic cell cycle, in Bone Marrow, Cell Line, Tumor (PMID 30316766)
- the compound results in increased negative regulation of mitotic cell cycle, in HCT116 Cells (PMID 24576621)
- the compound results in increased negative regulation of mitotic cell cycle, in Colon, Cell Line, Tumor (PMID 24576621)
- Metformin promotes the reaction [the compound results in increased negative regulation of phosphatidylinositol 3-kinase signaling], in A549 Cells, Lung, Cell Line, Tumor (PMID 38479708)
- the compound results in increased negative regulation of phosphatidylinositol 3-kinase signaling, in A549 Cells, Lung, Cell Line, Tumor (PMID 38479708)
- Metformin promotes the reaction [the compound results in increased negative regulation of protein kinase B signaling], in A549 Cells, Lung, Cell Line, Tumor (PMID 38479708)
- the compound results in increased negative regulation of protein kinase B signaling, in A549 Cells, Lung, Cell Line, Tumor (PMID 38479708)
- BBC3 protein inhibits the reaction [[Metformin co-treated with the compound] results in increased positive regulation of apoptotic process], in A549 Cells, Lung, Cell Line, Tumor (PMID 38479708)
- FOXO3 protein promotes the reaction [the compound results in increased positive regulation of apoptotic process], in A549 Cells, Lung, Cell Line, Tumor (PMID 38479708)
- MCL1 protein inhibits the reaction [[Metformin co-treated with the compound] results in increased positive regulation of apoptotic process], in A549 Cells, Lung, Cell Line, Tumor (PMID 38479708)
- MCL1 protein inhibits the reaction [the compound results in increased positive regulation of apoptotic process], in A549 Cells, Lung, Cell Line, Tumor (PMID 38479708)
- [Metformin co-treated with the compound] results in increased positive regulation of apoptotic process, in A549 Cells, Lung, Cell Line, Tumor (PMID 38479708)
- the compound results in increased positive regulation of apoptotic process, in A549 Cells, Lung, Cell Line, Tumor (PMID 38479708)
- the compound results in increased positive regulation of lysosomal membrane permeability, in Brain, Cell Line, Tumor, Lysosomes (PMID 23151917)
- the compound promotes the reaction [Arsenic Trioxide results in increased reactive oxygen species biosynthetic process], in Bone Marrow, Cell Line, Tumor (PMID 30316766)
- the compound results in increased reactive oxygen species biosynthetic process, in Bone Marrow, Cell Line, Tumor (PMID 30316766)

Compound: NVP-BKM120 (MeSH C571178)
